Transcription factor: dwg (deformed wings)
Species: Drosophila melanogaster
Database: DroID transcription factor to gene interactions

Targets from REDfly-18-JAN-11 (1):
- CG31211 (uncharacterized protein)
